Reaction class: C1y-C1y:*-*:C1y+O1a+O2x-C1y+O1a+O2x
KEGG reaction class RC00563 (atom-type changes at the reaction centre, the different atoms and the matched atoms)

Substrate-product pairs
D-Galactose / alpha-D-Galactose
beta-D-Glucose / alpha-D-Glucose
alpha-D-Glucose 6-phosphate / beta-D-Glucose 6-phosphate
alpha-Maltose / beta-Maltose
beta-L-Rhamnose / alpha-L-Rhamnose
alpha-L-Fucopyranose / beta-L-Fucopyranose
6-Sulfo-alpha-D-quinovose / 6-Sulfo-beta-D-quinovose

Reactions
alpha-D-Glucose <=> beta-D-Glucose (R01602)
alpha-D-Glucose 6-phosphate <=> beta-D-Glucose 6-phosphate (R02739)
alpha-Maltose <=> beta-Maltose (R07319)
D-Galactose <=> alpha-D-Galactose (R10619)
alpha-L-Fucopyranose <=> beta-L-Fucopyranose (R10764)
alpha-L-Rhamnose <=> beta-L-Rhamnose (R10819)
6-Sulfo-alpha-D-quinovose <=> 6-Sulfo-beta-D-quinovose (R12314)

Pathways
Glycolysis / Gluconeogenesis (rn00010)
Pentose phosphate pathway (rn00030)
Galactose metabolism (rn00052)
Sulfoquinovose metabolism (rn00566)
Metabolic pathways (rn01100)
Biosynthesis of secondary metabolites (rn01110)
Microbial metabolism in diverse environments (rn01120)

Orthologs
aldose 1-epimerase [EC:5.1.3.3] (K01785)
glucose-6-phosphate 1-epimerase [EC:5.1.3.15] (K01792)
glucose-6-phosphate isomerase [EC:5.3.1.9] (K01810)
L-fucose mutarotase [EC:5.1.3.29] (K02431)
L-rhamnose mutarotase [EC:5.1.3.32] (K03534)
glucose-6-phosphate isomerase, archaeal [EC:5.3.1.9] (K06859)
transaldolase / glucose-6-phosphate isomerase [EC:2.2.1.2 5.3.1.9] (K13810)
glucose/mannose-6-phosphate isomerase [EC:5.3.1.9 5.3.1.8] (K15916)
sulfoquinovose mutarotase [EC:5.1.3.43] (K28636)
